Neuroprotective effects of ghrelin in PD
The Emerging Role of Neuropeptides in Parkinson’s Disease. Yanan Zheng, et al. Front Aging Neurosci. 2021;13:646726. PMC7982480, F1

Potential neuroprotective effects of ghrelin in PD. Ghrelin and its analog produce neuroprotective effects against MPTP/MPP+ and rotenone-induced toxicity via anti-apoptosis, anti-oxidative stress, and anti-inflammation. By interacting with GHS-R1a, ghrelin inhibits neuronal apoptosis via increasing Bcl-2/Bax ratio and reducing Caspase-3 activation. Ghrelin enhances the antioxidant enzyme CAT and CuZn-SOD expression, and inhibits the lipid peroxidation and ROS production. The upregulation of UCP-2 caused by ghrelin could also buffer ROS production, as well as promote mitochondrial biogenesis. Additionally, ghrelin prevents inflammatory microglial activation and enhances neuronal excitability by inhibiting voltage-gated potassium channels. Ghrelin also has the capability to enhance the proliferation, migration, and differentiation of midbrain neural stem cells via the Wnt/β-catenin pathway. Furthermore, ghrelin is proposed to provide neuroprotective effects via AMPK activation and enhanced mitophagy to ultimately enhance mitochondrial bioenergetics. GHS-R1a, growth hormone secretagogue receptor-1a; UCP2, uncoupling protein 2; MDA, malonaldehyde; ROS, reactive oxygen species; CuZn-SOD, CuZn superoxide dismutase; CAT, catalase; AMPK, 5′ adenosine monophosphate-activated protein kinase; IL-1β, interleukin-1β; TNF-α, tumor necrosis factor-α; DA, dopamine. The red line is inhibition and the black line is activation.

Automatic matches of the figure's words to Homo sapiens gene names (unchecked): IL1B, BAX, UCP2, WNT1, CAT, WNT3A, CTNNB1
